Pregnenolone Carbonitrile
Homo sapiens, Comparative Toxicogenomics Database, MeSH D011285

Pregnenolone Carbonitrile results in increased expression of mRNA:
- UGT1A1, UGT1A10, UGT1A3, UGT1A4, UGT1A5, UGT1A6, UGT1A7, UGT1A8, UGT1A9 (PMID 16155002)
- PPARA, SLCO1A2 (PMID 19118567)
- ABCC3 (PMID 14570758)
- CYP3A11 (PMID 26883953)
- CYP3A4 (PMID 10219967)

Pregnenolone Carbonitrile results in increased activity of protein:
- UGT1A1, UGT1A4 (PMID 16155002)
- ABCC3 (PMID 14570758)
- NR1I2 (PMID 12370413)

Pregnenolone Carbonitrile results in increased expression of protein:
- UGT1A1, UGT1A4, UGT1A6 (PMID 16155002)
- CYP3A4 (PMID 18799805)

Interactions in context:
- [Pregnenolone Carbonitrile results in increased activity of NR1I2 protein] which results in increased expression of ABCC3 mRNA (PMID 14570758)
- Pregnenolone Carbonitrile promotes the reaction [NR1I2 protein inhibits the reaction [beta-Naphthoflavone results in increased expression of AHR mRNA]] (PMID 28428138)
- Pregnenolone Carbonitrile promotes the reaction [NR1I2 protein inhibits the reaction [Tetrachlorodibenzodioxin results in increased expression of AHR mRNA]] (PMID 28428138)
- trichostatin A inhibits the reaction [Pregnenolone Carbonitrile results in increased expression of CYP3A11 mRNA] (PMID 26883953)
- NR1I2 gene promotes the reaction [Pregnenolone Carbonitrile results in increased expression of CYP3A4 protein] (PMID 18799805)
- NR3C1 protein promotes the reaction [Pregnenolone Carbonitrile results in increased expression of CYP3A4 mRNA] (PMID 10219967)
- [Pregnenolone Carbonitrile results in increased activity of NR1I2 protein] which results in increased expression of CYP3A4 mRNA (PMID 25542144)
- [Pregnenolone Carbonitrile results in increased activity of NR1I2 protein] which results in increased expression of SULT2A1 mRNA (PMID 12370413)
- [Pregnenolone Carbonitrile results in increased activity of UGT1A4 protein] which results in increased glucuronidation of Lamotrigine (PMID 19845433)
